MNXR201700: reaction in the MetaNetX namespace

Reaction: oxalate (MNXM291) [side 1] + sulfate (MNXM58) [side 2] = oxalate (MNXM291) [side 2] + sulfate (MNXM58) [side 1]
Mass and charge balanced. Transport between compartments.
Compounds:
- oxalate (MNXM291; chebi:30623), C2O4, charge -2, SMILES O=C([O-])C(=O)[O-]
- sulfate (MNXM58; chebi:16189), O4S, charge -2, SMILES O=S(=O)([O-])[O-]

The same reaction in each source database:
- Rhea 72275: oxalate(in) + sulfate(out) = oxalate(out) + sulfate(in)
